Pathway figure: Signal promoting VM formation
Paper: The Interaction Between Vasculogenic Mimicry and the Immune System: Mechanistic Insights and Dual Exploration in Cancer Therapy. Shutong Liu, et al. Cell Prolif. 2025 Jun;58(6). PMC12179562, F3
Candidate Homo sapiens genes, from OCR of the figure and alias matching: MMP1, MMP2, MMP3, MMP7, MMP8, MMP9, MMP10, MMP11, MMP12, MMP13, MMP14, MMP15, MMP16, MMP17, MMP19, MMP20, MMP21, MMP23B, MMP24, MMP25, MMP26, MMP27, MMP28, SETD2, VEGFA, VEGFB, VEGFC, VEGFD, PGF, PIK3CA, PIK3CB, PIK3CD, PIK3CG, PIK3R3, PIK3R4, PIK3R5, PIK3R6, PIK3R1, PIK3R2, AKT1, AKT2, AKT3, EPHA2

Caption: Signal promoting VM formation. Under hypoxic conditions, MMPs‐2 and MMPs‐9 are highly expressed. MMPs can degrade various protein components in the ECM, leading to the release of growth factors and cytokines embedded in the ECM. These released factors may bind to receptors of surrounding tumour cells, thereby activating the PI3K/Akt signalling pathway and promoting VM formation. In addition, EphA2 can activate PI3K and promote the generation of MMP‐9 and VEGF. And under the action of EphA2, pre‐MMP14 can be converted to MMP‐14. In addition, in the human cancer triple negative cell line mda‐mb‐231, brucine may inhibit VM by downregulating matrix metalloproteinase‐2 and metalloproteinase‐9. (By Figdraw.)
